Target: HEATR1
Organism: Homo sapiens
Identifier: Q9H583
Protein name: HEAT repeat-containing protein 1

Regulation collected from pathway and interaction resources:
- ATM (Serine-protein kinase ATM) acts on HEATR1 [SPIKE; PMID 17525332]
- E2F4 (Transcription factor E2F4) regulates transcription of HEATR1 [HTRIdb; PMID 17531812]
- ESR1 (Estrogen receptor) regulates transcription of HEATR1 [HTRIdb; PMID 18414489]
- Binding partners, no direction known: XRN1 [HPRD, SPIKE; PMID 15231747]

Intercellular roles and location: intracellular, transmembrane